A lipid-related gene of Rattus norvegicus (LIPID MAPS Proteome Database).

Summary: alpha subunit of the high affinity IgE receptor, which binds IgE and mediates allergic response [RGD, Feb 2006]
Function: Binds to the Fc region of immunoglobulins epsilon. High affinity receptor. Responsible for initiating the allergic response. Binding of allergen to receptor-bound IgE leads to cell activation and the release of mediators (such as histamine) responsible for the manifestations of allergy. The same receptor also induces the secretion of important lymphokines.
Induction: Exhibits night/day variations with a 15-fold increased expression at night in the pineal gland. Up-regulation is due to a large degree to the release of norepinephrine from nerve terminals in the pineal gland and cAMP signaling pathway (at protein level)
Similarity: Contains 2 Ig-like (immunoglobulin-like) domains
Subcellular Location: Isoform 1: Cell membrane; Single-pass type I membrane protein.
Subcellular Location: Isoform 2: Secreted.
Subunit: Tetramer of an alpha chain, a beta chain, and two disulfide linked gamma chains.
Tissue Specificity: Expressed in leukocytes and pinealocytes at night (at protein level). {ECO:0000269 PubMed:17728245, ECO:0000269 PubMed:19103603}.
KEGG pathways: Asthma; Fc epsilon RI signaling pathway
GO function: IgE binding (TAS); high-affinity IgE receptor activity (TAS)
GO process: Fc-epsilon receptor signaling pathway (TAS); immune response (TAS)
GO component: extracellular region (IEA); integral component of membrane (IEA); plasma membrane (IEA)
Domains: Immunoglobulin subtype; Immunoglobulin-like domain; Immunoglobulin-like fold

The entry described above is Fcer1a, Fc fragment of IgE, high affinity I, receptor for; alpha polypeptide (Rattus norvegicus).